Left side:
- Mn(2+) [manganese(2+)] (outside): CHEBI:29035; formula Mn, charge 2; SMILES [Mn+2]
- 2 x hydrogencarbonate (outside): CHEBI:17544; formula CHO3, charge -1; SMILES O=C([O-])O
Right side:
- Mn(2+) [manganese(2+)] (inside): CHEBI:29035; formula Mn, charge 2; SMILES [Mn+2]
- 2 x hydrogencarbonate (inside): CHEBI:17544; formula CHO3, charge -1; SMILES O=C([O-])O
Reaction SMILES (left to right): [Mn+2].O=C([O-])O.O=C([O-])O>>[Mn+2].O=C([O-])O.O=C([O-])O
Status: approved, transport across a membrane, chemically balanced.

Enzymes curated in Swiss-Prot (9 proteins, 7 organisms):
- Bos taurus (Bovine): SLC39A14, Metal cation symporter ZIP14 (A5D7L5; physiological direction left-to-right; by similarity)
- Danio rerio (Zebrafish) (Brachydanio rerio): slc39a14, Metal cation symporter ZIP14 (A0A0G2KQY6; physiological direction left-to-right; by similarity)
- Homo sapiens (Human): SLC39A14, Metal cation symporter ZIP14 (Q15043; physiological direction left-to-right; curator inference; PMID:31699897); SLC39A8, Metal cation symporter ZIP8 (Q9C0K1; curator inference; PMID:31699897)
- Mus musculus (Mouse): Slc39a14, Metal cation symporter ZIP14 (Q75N73; physiological direction left-to-right; curator inference; PMID:18270315, PMID:21653899); Slc39a8, Metal cation symporter ZIP8 (Q91W10; curator inference; PMID:16638970)
- Pongo abelii (Sumatran orangutan) (Pongo pygmaeus abelii): SLC39A14, Metal cation symporter ZIP14 (Q5RAB7; physiological direction left-to-right; by similarity)
- Rattus norvegicus (Rat): Slc39a8, Metal cation symporter ZIP8 (Q5FVQ0; curator inference; PMID:22898811)
- Xenopus tropicalis (Western clawed frog) (Silurana tropicalis): slc39a14, Metal cation symporter ZIP14 (A4IGY6; physiological direction left-to-right; by similarity)

Literature: PMID:16638970, PMID:21653899

These participants make up RHEA:62260: Mn(2+)(out) + 2 hydrogencarbonate(out) = Mn(2+)(in) + 2 hydrogencarbonate(in)
